A glycan

[Properties]
* Mass: 1260.2
* Composition: (Gal)3 (GalNAc)1 (GlcNAc)2 (LFuc)1

Name of this glycan: (Gal)3 (GalNAc)1 (GlcNAc)2 (LFuc)1
KEGG glycan G05667

[Cross-references]
* CCSD
* GlyTouCan: G42120JR
* JCGGDB: JCGG-STR011830
